Characterised fungal biosynthetic genes: aspergilols (FunBGCs)

Organism: Aspergillus ustus 094102

Genes, in cluster order
- AuAP450 (QRF92543.1): cytochrome P450 monooxygenase AuAP450

References: PMID 33480256